Organism: Homo sapiens
Category: Drug Action

Summary:
Argatroban is a selective thrombin inhibitor that binds reversibly to the catalytic site and anion-binding exosite inhibiting the cleavage of fibrinogen into fibrin. Unlike bivalirudin, argatroban is not a synthetic peptide but a derivative of L-arginine. Argatroban is used to treat heparin-induced thrombocytopenia as well as to prevent thrombosis. It is used in patients that are undergoing percutaneous coronary intervention or who have a risk in acute coronary syndromes caused by unstable angina or non-ST segment elevation. Thrombin is an important proteinase as it cleaves fibrinogen into fibrin monomers which help form the thrombus that forms the clot at the site of vascular injury. Because Argatroban inhibits thrombin, clotting cannot form which is ideal for heart surgeries and some heart conditions. Argatroban should be monitored as it inhibits clotting so other injuries won't clot and it also can cause blood stagnation. Monitoring changes in hematocrit and blood pressure is extremely important when taking this drug. It is normally administered intravenously so that it is delivered to the site of action right away and can be controlled more easily.

Proteins:
Coagulation factor XIII A chain (F13A1, P00488); Coagulation factor XIII B chain (F13B, P05160); Coagulation factor VIII (F8, P00451); Coagulation factor IX (F9, P00740); Coagulation factor X (F10, P00742); Tissue factor (F3, P13726); Coagulation factor V (F5, P12259); Prothrombin (F2, P00734); Fibrinogen alpha chain (FGA, P02671); Fibrinogen beta chain (FGB, P02675); Fibrinogen gamma chain (FGG, P02679)

Compounds and other labels in the diagram:
Activation; Argatroban; Calcium

References:
PMID 18520712, PMID 12173205, PMID 30513232

Pathway: Argatroban Mechanism of Action Action Pathway (PW124550)